FMO3: innate immunity interactions
Curated in InnateDB. Organism: Homo sapiens.

CEBPB interacts with FMO3 (physical association; FMO3 dna). chromatin immunoprecipitation assay, hepatocyte, liver, PMID 18555208